# Casein kinase II (beta-dimer, alpha-dimer)

Organism: Homo sapiens

## Subunits
Casein kinase II subunit alpha (CSNK2A1, UniProt P68400), EC 2.7.11.1. Catalytic subunit of a constitutively active serine/threonine-protein kinase complex that phosphorylates a large number of substrates containing acidic residues C-terminal to the phosphorylated serine or threonine. Regulates numerous cellular processes, such as cell cycle progression, apoptosis and transcription, as well as viral infection. May act as a regulatory node which integrates and coordinates numerous signals leading to an appropriate cellular response. During mitosis, functions as a component of the p53/TP53-dependent spindle assembly checkpoint (SAC) that maintains cyclin-B-CDK1 activity and G2 arrest in response to spindle damage. Also required for p53/TP53-mediated apoptosis, phosphorylating 'Ser-392' of p53/TP53 following UV irradiation. Can also negatively regulate apoptosis. Phosphorylates the caspases CASP9 and CASP2 and the apoptotic regulator NOL3. Phosphorylation protects CASP9 from cleavage and activation by CASP8, and inhibits the dimerization of CASP2 and activation of CASP8. Regulates transcription by direct phosphorylation of RNA polymerases I, II, III and IV. Also phosphorylates and regulates numerous transcription factors including NF-kappa-B, STAT1, CREB1, IRF1, IRF2, ATF1, SRF, MAX, JUN, FOS, MYC and MYB. Phosphorylates Hsp90 and its co-chaperones FKBP4 and CDC37, which is essential for chaperone function. Regulates Wnt signaling by phosphorylating CTNNB1 and the transcription factor LEF1. Acts as an ectokinase that phosphorylates several extracellular proteins. During viral infection, phosphorylates various proteins involved in the viral life cycles of EBV, HSV, HBV, HCV, HIV, CMV and HPV. Phosphorylates PML at 'Ser-565' and primes it for ubiquitin-mediated degradation. Plays an important role in the circadian clock function by phosphorylating ARNTL/BMAL1 at 'Ser-90' which is pivotal for its interaction with CLOCK and which controls CLOCK nuclear entry (PubMed:11239457, PubMed:11704824, PubMed:16193064, PubMed:19188443, PubMed:20625391, PubMed:22406621). Phosphorylates CCAR2 at 'Thr-454' in gastric carcinoma tissue (PubMed:24962073).
Casein kinase 2 beta polypeptide (CSNK2B, UniProt P67870)